A biochemical reaction

## Equation
ATP + CMP <=> ADP + CDP

## Compounds
ATP (C00002, C10H16N5O13P3)
ADP (C00008, C10H15N5O10P2)
CMP (C00055, C9H14N3O8P)
CDP (C00112, C9H15N3O11P2)

## Substrate-product pairs
ATP / ADP (RC00002)
CMP / CDP (RC00002)

## Pathways
Pyrimidine metabolism (map00240)
Metabolic pathways (map01100)
Nucleotide metabolism (map01232)

The reaction described above: ATP:CMP phosphotransferase
KEGG reaction R00512

## Enzymes
UMP/CMP kinase (EC 2.7.4.14)
(d)CMP kinase (EC 2.7.4.25)

## Orthologs
CMP/dCMP kinase (cmk, K00945): E. coli cmk
pantoate ligase / CMP/dCMP kinase (panC-cmk, K13799)
UMP-CMP kinase (CMPK1, UMPK, K13800): human CMPK1; budding yeast URA6; Arabidopsis AT3G60180, AT4G25280, PYR6
UMP-CMP kinase 2, mitochondrial (CMPK2, K13809): human CMPK2

## Cross-references
RHEA: 11603
